3 reactions in ModelSEED biochemistry, ordered through shared intermediates.

1. NAD + D-glucose-6-phosphate <=> NADH + H+ + 3-Dehydro-D-glucose 6-phosphate
  D-glucose-6-phosphate:NAD+ oxidoreductase, rxn40297; EC 1.1.1.361; dG'0 3.9 +/- 0.5 kcal/mol (eQuilibrator)
2. 2-Oxoglutarate + Kanosamine 6-phosphate <=> L-Glutamate + 3-Dehydro-D-glucose 6-phosphate
  kanosamine-6-phosphate:2-oxoglutarate aminotransferase, rxn40438; EC 2.6.1.104; dG'0 -6.6 +/- 0.6 kcal/mol (eQuilibrator)
3. H2O + Kanosamine 6-phosphate => Phosphate + Kanosamine
  kanosamine-6-phosphate phosphohydrolase, rxn40318; EC 3.1.3.92; dG'0 -4.4 +/- 0.3 kcal/mol (eQuilibrator)

The MetaCyc pathway above is kanosamine biosynthesis II.
Classes: Kanosamine Biosynthesis; Sugar Derivative Biosynthesis; Secondary Metabolite Biosynthesis